Reaction: H(+) (MNXM1) [side 1] + ADP (MNXM40333) [side 1] + mycinamicin IV (MNXM5220) [side 2] + phosphate (MNXM9) [side 1] = ATP (MNXM3) [side 1] + mycinamicin IV (MNXM5220) [side 1] + H2O (WATER) [side 1]
Mass and charge balanced. Transport between compartments.
Compounds:
- H(+) (MNXM1; mnx:PROTON), H, charge 1, SMILES [H+]
- ADP (MNXM40333; chebi:456216), C10H12N5O10P2, charge -3, SMILES NC1=NC=NC2=C1N=CN2[C@@H]1O[C@H](COP(=O)([O-])OP(=O)([O-])[O-])[C@@H](O)[C@H]1O
- mycinamicin IV (MNXM5220; chebi:63310), C37H62NO11, charge 1, SMILES CC[C@H]1OC(=O)/C=C/[C@H](C)[C@@H](O[C@@H]2O[C@H](C)C[C@H]([NH+](C)C)[C@H]2O)[C@@H](C)C[C@@H](C)C(=O)/C=C/C=C/[C@@H]1CO[C@@H]1O[C@H](C)[C@@H](O)[C@@H](OC)[C@H]1OC
- phosphate (MNXM9; chebi:43474), HO4P, charge -2, SMILES [H]OP(=O)([O-])[O-]
- ATP (MNXM3; chebi:30616), C10H12N5O13P3, charge -4, SMILES NC1=NC=NC2=C1N=CN2[C@@H]1O[C@H](COP(=O)([O-])OP(=O)([O-])OP(=O)([O-])[O-])[C@@H](O)[C@H]1O
- H2O (WATER; mnx:WATER), H2O, charge 0, SMILES [H]O[H]

The same reaction in each source database:
- ModelSEED: H2O [inside] + ATP [inside] + Mycinamicin IV [inside] = ADP [inside] + Phosphate [inside] + H+ [inside] + Mycinamicin IV [outside]

Names: xenobiotic-transporting ATPase; 3.6.3.44-RXN.ce.metaexp.CPD-13821_CPD-13821; ATP phosphohydrolase (steroid-exporting); ATP phosphohydrolase (xenobiotic-exporting); MDR protein; P-glycoprotein; PDR protein; multidrug-resistance protein; pleiotropic-drug-resistance protein; steroid-transporting ATPase
EC numbers: 3.6.3.44 (Transferred entry: 7.6.2.2)
Source identifiers: ModelSEED rxn18763
MetaNetX MNXR175066
